Argininosuccinate lyase (gene ARGH, UniProt Q6A816, HMDBP12528); also called ASAL, Arginosuccinase

Organism: Cutibacterium acnes KPA171202
EC: 4.3.2.1
Domains: Lyase_1 (PF00206), ASL_C2 (PF14698)

Reactions:
reaction R01086 (experimental data)

Pathways:
Alanine, aspartate and glutamate metabolism (map00250); Arginine biosynthesis (map00220); Biosynthesis of amino acids (map01230); Biosynthesis of secondary metabolites (map01110); L-arginine biosynthesis

Associated metabolites:
Carbamoyl

Gene Ontology:
Biological process: arginine biosynthetic process via ornithine
Cellular component: cytoplasm
Molecular function: argininosuccinate lyase activity

References:
PMID 15286373